Isochorismate (cpd00658) in ModelSEED biochemistry

formula C10H8O6, charge -2, mass 224.0; SMILES C=C(O[C@H]1C=CC=C(C(=O)[O-])[C@@H]1O)C(=O)[O-]; InChIKey NTGWPRCCOQCMGE-YUMQZZPRSA-L

Synonyms: (5S,6S)-5-[(1-carboxylatoethenyl)oxy]-6-hydroxycyclohexa-1,3-diene-1-carboxylate; Isochorismic acid

KEGG C00885; MetaCyc ISOCHORISMATE; ChEBI 29780; BiGG ichor

Formed in:
- Chorismate <=> Isochorismate (rxn01258, EC 5.4.4.2, 5.4.99.6)
- Isochorismate [outside] <=> Isochorismate [inside] (rxn29879)
Consumed in:
- H2O + Isochorismate => Pyruvate + 2,3-Dihydroxy-2,3-dihydrobenzoate (rxn02177, EC 3.3.2.1)
- Isochorismate + Succinatesemialdehyde-thiamindiphosphateanion <=> Pyruvate + TPP + SHCHC (rxn03398)
- Isochorismate => Pyruvate + SALC (rxn04454, EC 4.2.99.21)
- 2-Oxoglutarate + H+ + Isochorismate => CO2 + Pyruvate + SHCHC (rxn04675, EC 2.5.1.64, 4.1.1.71)
- 4-Oxobutanoate + Isochorismate => Pyruvate + SHCHC (rxn10626)
- 2-Oxoglutarate + H+ + Isochorismate <=> CO2 + 2-Succinyl-5-enolpyruvyl-6-hydroxy-3-cyclohexene-1-carboxylate (rxn11702, EC 2.2.1.9)
- H2O + Isochorismate <=> Pyruvate + 2,3-Dihydro-2,3-dihydroxybenzoate (rxn30034, EC 3.3.2.1)
- 2-Oxoglutarate + H+ + Isochorismate => CO2 + Pyruvate + (1S,6R)-2-succinyl-6-hydroxy-2,4-cyclohexadiene-1-carboxylate (rxn31310, EC 2.5.1.64)
- ATP + L-Glutamate + Isochorismate <=> PPi + AMP + H+ + isochorismoyl-L-glutamate (rxn57204)